CDC25C (Homo sapiens): relations recorded in PhosphoSitePlus

CDC25C has its phosphorylation controlled by BRSK1 [PMID 7982962, 9278511, 9278512, 9543386, 9836640, 10681541 and 70 more]; CDK1 [PMID 7513216, 8119945, 10037602, 12742231, 12766774, 16964243 and 25 more]; CDK2 [PMID 7513216, 8119945, 12766774, 20530684, 21712546, 22617229 and 4 more]; CHEK1 [PMID 7982962, 9278511, 9278512, 9543386, 9836640, 9889122 and 74 more]; CHEK2 [PMID 7982962, 9278511, 9278512, 9543386, 9836640, 9889122 and 74 more]; CSNK2A1 [PMID 15064744]; MAP3K7 [PMID 7982962, 9278511, 9278512, 9543386, 9836640, 10681541 and 70 more]; MAPK8 [PMID 7513216, 8119945, 12742231, 16964243, 18212344, 18691976 and 13 more]; MAPK9 [PMID 7513216, 8119945, 12742231, 16964243, 18212344, 18691976 and 13 more]; MAPKAPK2 [PMID 7982962, 9278511, 9278512, 9543386, 9836640, 10681541 and 70 more]; MARK3 [PMID 7982962, 9278511, 9278512, 9543386, 9836640, 10681541 and 70 more]; PLK1 [PMID 8703070, 10980711, 11408585, 11897663, 14968113, 18062778 and 3 more]; PLK3 [PMID 11897663, 14968113, 18062778, 21712546, 32637030]; RPS6KA1 [PMID 23708659].
CDC25C has its state changed by CHEK1 [PMID 7982962, 9278511, 9278512, 9543386, 9836640, 9889122 and 74 more]; CHEK2 [PMID 7982962, 9278511, 9278512, 9543386, 9836640, 9889122 and 74 more].